# Trimoprostil (USAN/INN)
KEGG drug D06240

[Properties]
- Formula: C23H38O4
- Exact mass: 378.2770
- Mol weight: 378.54

[Efficacy]
- Antisecretory (gastric acid)

[Targets]
- PTGER2

[Pathways of the targets]
- Neuroactive ligand-receptor interaction (hsa04080)
- Inflammatory mediator regulation of TRP channels (hsa04750)

[Classification]
- Target-based classification of drugs > G Protein-coupled receptors > Rhodopsin family > Prostaglandin > PTGER2

[Comment]
- Prostaglandin derivative

[Cross-references]
- CAS: 69900-72-7
- PubChem: 47207898
- LigandBox: D06240
- NIKKAJI: J134.088C
